Peptidoglycan biosynthesis in Yersinia pseudotuberculosis serotype O:1b (strain IP 31758)

Class: Cell wall biogenesis

Member: D-alanine--D-alanine ligase, gene ddl (YpsIP31758_3385), UniProt A7FM64, EC 6.3.2.4
  2 D-alanine + ATP = D-alanyl-D-alanine + ADP + phosphate + H(+) [RHEA:11224]
  Cofactors: Mg(2+), Mn(2+)
  Location: Cytoplasm
  Evidence for the pathway: by sequence model
Member: Phospho-N-acetylmuramoyl-pentapeptide-transferase, gene mraY (YpsIP31758_3390), UniProt A7FM69, EC 2.7.8.13
  UDP-N-acetyl-alpha-D-muramoyl-L-alanyl-gamma-D-glutamyl-meso-2,6-diaminopimeloyl-D-alanyl-D-alanine + di-trans,octa-cis-undecaprenyl phosphate = di-trans,octa-cis-undecaprenyl diphospho-N-acetyl-alpha-D-muramoyl-L-alanyl-D-glutamyl-meso-2,6-diaminopimeloyl-D-alanyl-D-alanine + UMP [RHEA:28386]
  Cofactors: Mg(2+)
  Location: Cell inner membrane; Multi-pass membrane protein
  Evidence for the pathway: by sequence model
Member: Biosynthetic peptidoglycan transglycosylase, gene mtgA (YpsIP31758_0471), UniProt A7FDY6, EC 2.4.99.28
  [GlcNAc-(1->4)-Mur2Ac(oyl-L-Ala-gamma-D-Glu-L-Lys-D-Ala-D-Ala)](n)-di-trans,octa-cis-undecaprenyl diphosphate + beta-D-GlcNAc-(1->4)-Mur2Ac(oyl-L-Ala-gamma-D-Glu-L-Lys-D-Ala-D-Ala)-di-trans,octa-cis-undecaprenyl diphosphate = [GlcNAc-(1->4)-Mur2Ac(oyl-L-Ala-gamma-D-Glu-L-Lys-D-Ala-D-Ala)](n+1)-di-trans,octa-cis-undecaprenyl diphosphate + di-trans,octa-cis-undecaprenyl diphosphate + H(+) [RHEA:23708]
  Location: Cell inner membrane; Single-pass membrane protein
  Evidence for the pathway: by sequence model
Member: UDP-N-acetylglucosamine 1-carboxyvinyltransferase, gene murA (YpsIP31758_0454), UniProt A7FDW9, EC 2.5.1.7
  phosphoenolpyruvate + UDP-N-acetyl-alpha-D-glucosamine = UDP-N-acetyl-3-O-(1-carboxyvinyl)-alpha-D-glucosamine + phosphate [RHEA:18681]
  Location: Cytoplasm
  Function: Cell wall formation. Adds enolpyruvyl to UDP-N-acetylglucosamine.
  Evidence for the pathway: by sequence model
Member: UDP-N-acetylmuramate--L-alanine ligase, gene murC (YpsIP31758_3386), UniProt A7FM65, EC 6.3.2.8
  UDP-N-acetyl-alpha-D-muramate + L-alanine + ATP = UDP-N-acetyl-alpha-D-muramoyl-L-alanine + ADP + phosphate + H(+) [RHEA:23372]
  Location: Cytoplasm
  Evidence for the pathway: by sequence model
Member: UDP-N-acetylglucosamine--N-acetylmuramyl-(pentapeptide) pyrophosphoryl-undecaprenol N-acetylglucosamine transferase, gene murG (YpsIP31758_3387), UniProt A7FM66, EC 2.4.1.227
  di-trans,octa-cis-undecaprenyl diphospho-N-acetyl-alpha-D-muramoyl-L-alanyl-D-glutamyl-meso-2,6-diaminopimeloyl-D-alanyl-D-alanine + UDP-N-acetyl-alpha-D-glucosamine = di-trans,octa-cis-undecaprenyl diphospho-[N-acetyl-alpha-D-glucosaminyl-(1->4)]-N-acetyl-alpha-D-muramoyl-L-alanyl-D-glutamyl-meso-2,6-diaminopimeloyl-D-alanyl-D-alanine + UDP + H(+) [RHEA:31227]
  Location: Cell inner membrane; Peripheral membrane protein; Cytoplasmic side
  Function: Cell wall formation. Catalyzes the transfer of a GlcNAc subunit on undecaprenyl-pyrophosphoryl-MurNAc-pentapeptide (lipid intermediate I) to form undecaprenyl-pyrophosphoryl-MurNAc-(pentapeptide)GlcNAc (lipid intermediate II).
  Evidence for the pathway: by sequence model
Member: Glutamate racemase, gene murI (YpsIP31758_0143), UniProt A7FD15, EC 5.1.1.3
  L-glutamate = D-glutamate [RHEA:12813]
  Evidence for the pathway: by sequence model
